LYPLA2 (Homo sapiens): relations recorded in HumanCyc
Pathway Commons derived these pairs by rule from the database's reactions. Any PMIDs belong to those reactions, and may not test the pair.

LYPLA2 catalyses a step that follows the step catalysed by LCAT; OC90; PLA2G10; PLA2G12A; PLA2G1B [PMID 6352085]; PLA2G2A; PLA2G2D; PLA2G2E; PLA2G2F; PLA2G3; PLA2G4A [PMID 2002059]; PLA2G4B; PLA2G4C; PLA2G4D; PLA2G4E; PLA2G4F; PLA2G5; PLA2G6; PLAAT3 [PMID 22825852]; PLB1; PNPLA8.
LYPLA2 controls consumption of 1-O-acyl-sn-glycero-3-phosphocholine(1+).
LYPLA2 controls production of carboxylic acid anion; choline alfoscerate.